# RNF26
Organism: Homo sapiens
Identifier: Q9BY78
Protein name: E3 ubiquitin-protein ligase RNF26

Regulation collected from pathway and interaction resources:
BIRC6+RPS27A complex activates RNF26 [SIGNOR; PMID 34199813]
BIRC6+UBA52 complex activates RNF26 [SIGNOR; PMID 34199813]
BIRC6+UBB complex activates RNF26 [SIGNOR; PMID 34199813]
BIRC6+UBC complex activates RNF26 [SIGNOR; PMID 34199813]
RPS27A+UBE2A complex activates RNF26 [SIGNOR; PMID 34199813]
RPS27A+UBE2B complex activates RNF26 [SIGNOR; PMID 34199813]
RPS27A+UBE2C complex activates RNF26 [SIGNOR; PMID 34199813]
RPS27A+UBE2D1 complex activates RNF26 [SIGNOR; PMID 34199813]
RPS27A+UBE2D2 complex activates RNF26 [SIGNOR; PMID 34199813]
RPS27A+UBE2D3 complex activates RNF26 [SIGNOR; PMID 34199813]
RPS27A+UBE2D4 complex activates RNF26 [SIGNOR; PMID 34199813]
RPS27A+UBE2E1 complex activates RNF26 [SIGNOR; PMID 34199813]
RPS27A+UBE2E2 complex activates RNF26 [SIGNOR; PMID 34199813]
RPS27A+UBE2E3 complex activates RNF26 [SIGNOR; PMID 34199813]
RPS27A+UBE2G1 complex activates RNF26 [SIGNOR; PMID 34199813]
RPS27A+UBE2G2 complex activates RNF26 [SIGNOR; PMID 34199813]
RPS27A+UBE2H complex activates RNF26 [SIGNOR; PMID 34199813]
RPS27A+UBE2I complex activates RNF26 [SIGNOR; PMID 34199813]
RPS27A+UBE2J1 complex activates RNF26 [SIGNOR; PMID 34199813]
RPS27A+UBE2J2 complex activates RNF26 [SIGNOR; PMID 34199813]
RPS27A+UBE2K complex activates RNF26 [SIGNOR; PMID 34199813]
RPS27A+UBE2L3 complex activates RNF26 [SIGNOR; PMID 34199813]
RPS27A+UBE2L5 complex activates RNF26 [SIGNOR; PMID 34199813]
RPS27A+UBE2L6 complex activates RNF26 [SIGNOR; PMID 34199813]
RPS27A+UBE2M complex activates RNF26 [SIGNOR; PMID 34199813]
RPS27A+UBE2N complex activates RNF26 [SIGNOR; PMID 34199813]
RPS27A+UBE2NL complex activates RNF26 [SIGNOR; PMID 34199813]
RPS27A+UBE2Q1 complex activates RNF26 [SIGNOR; PMID 34199813]
RPS27A+UBE2Q2 complex activates RNF26 [SIGNOR; PMID 34199813]
RPS27A+UBE2R2 complex activates RNF26 [SIGNOR; PMID 34199813]
RPS27A+UBE2S complex activates RNF26 [SIGNOR; PMID 34199813]
RPS27A+UBE2T complex activates RNF26 [SIGNOR; PMID 34199813]
RPS27A+UBE2U complex activates RNF26 [SIGNOR; PMID 34199813]
RPS27A+UBE2V1 complex activates RNF26 [SIGNOR; PMID 34199813]
RPS27A+UBE2V2 complex activates RNF26 [SIGNOR; PMID 34199813]
RPS27A+UBE2W complex activates RNF26 [SIGNOR; PMID 34199813]
RPS27A+UBE2Z complex activates RNF26 [SIGNOR; PMID 34199813]
UBA52+UBE2A complex activates RNF26 [SIGNOR; PMID 34199813]
UBA52+UBE2B complex activates RNF26 [SIGNOR; PMID 34199813]
UBA52+UBE2C complex activates RNF26 [SIGNOR; PMID 34199813]
UBA52+UBE2D1 complex activates RNF26 [SIGNOR; PMID 34199813]
UBA52+UBE2D2 complex activates RNF26 [SIGNOR; PMID 34199813]
UBA52+UBE2D3 complex activates RNF26 [SIGNOR; PMID 34199813]
UBA52+UBE2D4 complex activates RNF26 [SIGNOR; PMID 34199813]
UBA52+UBE2E1 complex activates RNF26 [SIGNOR; PMID 34199813]
UBA52+UBE2E2 complex activates RNF26 [SIGNOR; PMID 34199813]
UBA52+UBE2E3 complex activates RNF26 [SIGNOR; PMID 34199813]
UBA52+UBE2G1 complex activates RNF26 [SIGNOR; PMID 34199813]
UBA52+UBE2G2 complex activates RNF26 [SIGNOR; PMID 34199813]
UBA52+UBE2H complex activates RNF26 [SIGNOR; PMID 34199813]
UBA52+UBE2I complex activates RNF26 [SIGNOR; PMID 34199813]
UBA52+UBE2J1 complex activates RNF26 [SIGNOR; PMID 34199813]
UBA52+UBE2J2 complex activates RNF26 [SIGNOR; PMID 34199813]
UBA52+UBE2K complex activates RNF26 [SIGNOR; PMID 34199813]
UBA52+UBE2L3 complex activates RNF26 [SIGNOR; PMID 34199813]
UBA52+UBE2L5 complex activates RNF26 [SIGNOR; PMID 34199813]
UBA52+UBE2L6 complex activates RNF26 [SIGNOR; PMID 34199813]
UBA52+UBE2M complex activates RNF26 [SIGNOR; PMID 34199813]
UBA52+UBE2N complex activates RNF26 [SIGNOR; PMID 34199813]
UBA52+UBE2NL complex activates RNF26 [SIGNOR; PMID 34199813]
UBA52+UBE2Q1 complex activates RNF26 [SIGNOR; PMID 34199813]
UBA52+UBE2Q2 complex activates RNF26 [SIGNOR; PMID 34199813]
UBA52+UBE2R2 complex activates RNF26 [SIGNOR; PMID 34199813]
UBA52+UBE2S complex activates RNF26 [SIGNOR; PMID 34199813]
UBA52+UBE2T complex activates RNF26 [SIGNOR; PMID 34199813]
UBA52+UBE2U complex activates RNF26 [SIGNOR; PMID 34199813]
UBA52+UBE2V1 complex activates RNF26 [SIGNOR; PMID 34199813]
UBA52+UBE2V2 complex activates RNF26 [SIGNOR; PMID 34199813]
UBA52+UBE2W complex activates RNF26 [SIGNOR; PMID 34199813]
UBA52+UBE2Z complex activates RNF26 [SIGNOR; PMID 34199813]
UBB+UBE2A complex activates RNF26 [SIGNOR; PMID 34199813]
UBB+UBE2B complex activates RNF26 [SIGNOR; PMID 34199813]
UBB+UBE2C complex activates RNF26 [SIGNOR; PMID 34199813]
UBB+UBE2D1 complex activates RNF26 [SIGNOR; PMID 34199813]
UBB+UBE2D2 complex activates RNF26 [SIGNOR; PMID 34199813]
UBB+UBE2D3 complex activates RNF26 [SIGNOR; PMID 34199813]
UBB+UBE2D4 complex activates RNF26 [SIGNOR; PMID 34199813]
UBB+UBE2E1 complex activates RNF26 [SIGNOR; PMID 34199813]
UBB+UBE2E2 complex activates RNF26 [SIGNOR; PMID 34199813]
UBB+UBE2E3 complex activates RNF26 [SIGNOR; PMID 34199813]
UBB+UBE2G1 complex activates RNF26 [SIGNOR; PMID 34199813]
UBB+UBE2G2 complex activates RNF26 [SIGNOR; PMID 34199813]
UBB+UBE2H complex activates RNF26 [SIGNOR; PMID 34199813]
UBB+UBE2I complex activates RNF26 [SIGNOR; PMID 34199813]
UBB+UBE2J1 complex activates RNF26 [SIGNOR; PMID 34199813]
UBB+UBE2J2 complex activates RNF26 [SIGNOR; PMID 34199813]
UBB+UBE2K complex activates RNF26 [SIGNOR; PMID 34199813]
UBB+UBE2L3 complex activates RNF26 [SIGNOR; PMID 34199813]
UBB+UBE2L5 complex activates RNF26 [SIGNOR; PMID 34199813]
UBB+UBE2L6 complex activates RNF26 [SIGNOR; PMID 34199813]
UBB+UBE2M complex activates RNF26 [SIGNOR; PMID 34199813]
UBB+UBE2N complex activates RNF26 [SIGNOR; PMID 34199813]
UBB+UBE2NL complex activates RNF26 [SIGNOR; PMID 34199813]
UBB+UBE2Q1 complex activates RNF26 [SIGNOR; PMID 34199813]
UBB+UBE2Q2 complex activates RNF26 [SIGNOR; PMID 34199813]
UBB+UBE2R2 complex activates RNF26 [SIGNOR; PMID 34199813]
UBB+UBE2S complex activates RNF26 [SIGNOR; PMID 34199813]
UBB+UBE2T complex activates RNF26 [SIGNOR; PMID 34199813]
UBB+UBE2U complex activates RNF26 [SIGNOR; PMID 34199813]
UBB+UBE2V1 complex activates RNF26 [SIGNOR; PMID 34199813]
UBB+UBE2V2 complex activates RNF26 [SIGNOR; PMID 34199813]
UBB+UBE2W complex activates RNF26 [SIGNOR; PMID 34199813]
UBB+UBE2Z complex activates RNF26 [SIGNOR; PMID 34199813]
UBC+UBE2A complex activates RNF26 [SIGNOR; PMID 34199813]
UBC+UBE2B complex activates RNF26 [SIGNOR; PMID 34199813]
UBC+UBE2C complex activates RNF26 [SIGNOR; PMID 34199813]
UBC+UBE2D1 complex activates RNF26 [SIGNOR; PMID 34199813]
UBC+UBE2D2 complex activates RNF26 [SIGNOR; PMID 34199813]
UBC+UBE2D3 complex activates RNF26 [SIGNOR; PMID 34199813]
UBC+UBE2D4 complex activates RNF26 [SIGNOR; PMID 34199813]
UBC+UBE2E1 complex activates RNF26 [SIGNOR; PMID 34199813]
UBC+UBE2E2 complex activates RNF26 [SIGNOR; PMID 34199813]
UBC+UBE2E3 complex activates RNF26 [SIGNOR; PMID 34199813]
UBC+UBE2G1 complex activates RNF26 [SIGNOR; PMID 34199813]
UBC+UBE2G2 complex activates RNF26 [SIGNOR; PMID 34199813]
UBC+UBE2H complex activates RNF26 [SIGNOR; PMID 34199813]
UBC+UBE2I complex activates RNF26 [SIGNOR; PMID 34199813]
UBC+UBE2J1 complex activates RNF26 [SIGNOR; PMID 34199813]
UBC+UBE2J2 complex activates RNF26 [SIGNOR; PMID 34199813]
UBC+UBE2K complex activates RNF26 [SIGNOR; PMID 34199813]
UBC+UBE2L3 complex activates RNF26 [SIGNOR; PMID 34199813]
UBC+UBE2L5 complex activates RNF26 [SIGNOR; PMID 34199813]
UBC+UBE2L6 complex activates RNF26 [SIGNOR; PMID 34199813]
UBC+UBE2M complex activates RNF26 [SIGNOR; PMID 34199813]
UBC+UBE2N complex activates RNF26 [SIGNOR; PMID 34199813]
UBC+UBE2NL complex activates RNF26 [SIGNOR; PMID 34199813]
UBC+UBE2Q1 complex activates RNF26 [SIGNOR; PMID 34199813]
UBC+UBE2Q2 complex activates RNF26 [SIGNOR; PMID 34199813]
UBC+UBE2R2 complex activates RNF26 [SIGNOR; PMID 34199813]
UBC+UBE2S complex activates RNF26 [SIGNOR; PMID 34199813]
UBC+UBE2T complex activates RNF26 [SIGNOR; PMID 34199813]
UBC+UBE2U complex activates RNF26 [SIGNOR; PMID 34199813]
UBC+UBE2V1 complex activates RNF26 [SIGNOR; PMID 34199813]
UBC+UBE2V2 complex activates RNF26 [SIGNOR; PMID 34199813]
UBC+UBE2W complex activates RNF26 [SIGNOR; PMID 34199813]
UBC+UBE2Z complex activates RNF26 [SIGNOR; PMID 34199813]
YY1 (Transcriptional repressor protein YY1) induces transcription of RNF26 [DoRothEA-A, HOCOMOCO, JASPAR, ORegAnno, DoRothEA confidence A; PMID 22951020]

Intercellular roles and location: intracellular, transmembrane